L-arginine degradation via AST pathway in Salmonella paratyphi A (strain AKU_12601)

Class: Amino-acid degradation

Sub-pathway: L-glutamate and succinate from L-arginine
Step 1 of 5: Arginine N-succinyltransferase, gene astA (SSPA1431), UniProt B5BA71, EC 2.3.1.109
  succinyl-CoA + L-arginine = N(2)-succinyl-L-arginine + CoA + H(+) [RHEA:15185]
  Function: Catalyzes the transfer of succinyl-CoA to arginine to produce N(2)-succinylarginine.
  Evidence for the pathway: by sequence model
Step 2 of 5: N-succinylarginine dihydrolase, gene astB (SSPA1429), UniProt B5BA69, EC 3.5.3.23
  N(2)-succinyl-L-arginine + 2 H2O + 2 H(+) = N(2)-succinyl-L-ornithine + 2 NH4(+) + CO2 [RHEA:19533]
  Function: Catalyzes the hydrolysis of N(2)-succinylarginine into N(2)-succinylornithine, ammonia and CO(2).
  Evidence for the pathway: by sequence model
Step 3 of 5: Succinylornithine transaminase, gene astC (SSPA1432), UniProt B5BA72, EC 2.6.1.81
  N(2)-succinyl-L-ornithine + 2-oxoglutarate = N-succinyl-L-glutamate 5-semialdehyde + L-glutamate [RHEA:16953]
  Cofactors: pyridoxal 5'-phosphate
  Function: Catalyzes the transamination of N(2)-succinylornithine and alpha-ketoglutarate into N(2)-succinylglutamate semialdehyde and glutamate. Can also act as an acetylornithine aminotransferase.
  Evidence for the pathway: by sequence model
Step 4 of 5: N-succinylglutamate 5-semialdehyde dehydrogenase, gene astD (SSPA1430), UniProt B5BA70, EC 1.2.1.71
  N-succinyl-L-glutamate 5-semialdehyde + NAD(+) + H2O = N-succinyl-L-glutamate + NADH + 2 H(+) [RHEA:10812]
  Evidence for the pathway: by sequence model
Step 5 of 5: Succinylglutamate desuccinylase, gene astE (SSPA1428), UniProt B5BA68, EC 3.5.1.96
  N-succinyl-L-glutamate + H2O = L-glutamate + succinate [RHEA:15169]
  Cofactors: Zn(2+)
  Function: Transforms N(2)-succinylglutamate into succinate and glutamate.
  Evidence for the pathway: by sequence model
